MNXR116258: ribosylpyrimidine nucleosidase

Reaction: D-ribose (MNXM1108051) + a pyrimidine nucleobase (MNXM79941) = a nucleoside (MNXM730839) + H2O (WATER)
Not balanced or not checked.
Compounds:
- D-ribose (MNXM1108051; chebi:47013), C5H10O5, charge 0, SMILES OC[C@H]1OC(O)[C@H](O)[C@@H]1O
- a pyrimidine nucleobase (MNXM79941; chebi:26432), C4HN2*4, charge 0, SMILES [*]C1=NC(=[*])NC([*])=C1[*]
- a nucleoside (MNXM730839; metacycM:Nucleosides), C5H8O3*2, charge 0, SMILES [*][C@@H]1[C@H](O)[C@@H](CO)O[C@H]1[*]
- H2O (WATER; mnx:WATER), H2O, charge 0, SMILES [H]O[H]
EC numbers: 3.2.2.8 (ribosylpyrimidine nucleosidase)

The same reaction in each source database:
- MetaCyc RIBOSYLPYRIMIDINE-NUCLEOSIDASE-RXN: a pyrimidine nucleoside + H2O + H+ => a pyrimidine base + D-ribofuranose
